4beta-methyl-5alpha-cholest-7-en-3-one (cpd46437) in ModelSEED biochemistry

formula C28H46O, charge 0, mass 398.671; SMILES CC(C)CCC[C@@H](C)[C@H]1CC[C@H]2C3=CC[C@H]4[C@@H](C)C(=O)CC[C@]4(C)[C@H]3CC[C@]12C; InChIKey OWKGVPXWOHLTSL-LVGZUCAQSA-N

MetaCyc CPD-21719

Formed in:
- 3beta-Hydroxy-4beta-methyl-5alpha-cholest-7-ene-4alpha-carboxylate + NAD-P-OR-NOP <=> CO2 + NADH-P-OR-NOP + 4beta-methyl-5alpha-cholest-7-en-3-one (rxn59100)
Consumed in:
- 4beta-methyl-5alpha-cholest-7-en-3-one <=> 4alpha-Methyl-5alpha-cholest-7-en-3-one (rxn57334)